Participants:
- GTP [GTP(4−)]: CHEBI:37565; formula C10H12N5O14P3, charge -4; SMILES Nc1nc2c(ncn2[C@@H]2O[C@H](COP(=O)([O-])OP(=O)([O-])OP(=O)([O-])[O-])[C@@H](O)[C@H]2O)c(=O)[nH]1
- ATP [ATP(4−)]: CHEBI:30616; formula C10H12N5O13P3, charge -4; SMILES Nc1ncnc2c1ncn2[C@@H]1O[C@H](COP(=O)([O-])OP(=O)([O-])OP(=O)([O-])[O-])[C@@H](O)[C@H]1O
- pppA(2'-5')pG [pppA(2'→5')pG(5−)]: CHEBI:177335; formula C20H23N10O20P4, charge -5; SMILES Nc1nc2c(ncn2[C@@H]2O[C@H](COP(=O)([O-])O[C@@H]3[C@H](O)[C@@H](COP(=O)([O-])OP(=O)([O-])OP(=O)([O-])[O-])O[C@H]3n3cnc4c(N)ncnc43)[C@@H](O)[C@H]2O)c(=O)[nH]1
- diphosphate [diphosphate(3−)]: CHEBI:33019; formula HO7P2, charge -3; SMILES O=P([O-])([O-])OP(=O)([O-])O
Reaction SMILES (left to right): NC1=NC2=C(N=CN2[C@@H]2O[C@H](COP(=O)([O-])OP(=O)([O-])OP(=O)([O-])[O-])[C@@H](O)[C@H]2O)C(=O)N1.NC1=NC=NC2=C1N=CN2[C@@H]1O[C@H](COP(=O)([O-])OP(=O)([O-])OP(=O)([O-])[O-])[C@@H](O)[C@H]1O>>NC1=NC2=C(/N=C\N2[C@@H]2O[C@H](COP(=O)([O-])O[C@@H]3[C@H](O)[C@@H](COP(=O)([O-])OP(=O)([O-])OP(=O)([O-])[O-])O[C@H]3N3/C=N\C4=C(N)N=CN=C43)[C@@H](O)[C@H]2O)C(=O)N1.O=P([O-])([O-])OP(=O)([O-])O
Status: approved, chemically balanced.

Enzymes curated in Swiss-Prot (5 proteins, 5 organisms):
- Drosophila melanogaster (Fruit fly): cGlr1, Cyclic GMP-AMP synthase-like receptor 1 (A1ZA55; physiological direction left-to-right; experimental; PMID:34261127, PMID:34261128)
- Drosophila erecta (Fruit fly): GG20550, Cyclic GMP-AMP synthase-like receptor 1 (B3NQ14; physiological direction left-to-right; by similarity)
- Drosophila eugracilis (Fruit fly): Cyclic GMP-AMP synthase-like receptor (P0DV11; physiological direction left-to-right; by similarity)
- Drosophila simulans (Fruit fly): GD11141, Cyclic GMP-AMP synthase-like receptor 1 (B4QGZ2; physiological direction left-to-right; by similarity)
- Lucilia cuprina (Green bottle fly) (Australian sheep blowfly): Cyclic GMP-AMP synthase-like receptor (P0DV12; physiological direction left-to-right; by similarity)

Literature: PMID:34261127, PMID:34261128

These participants make up RHEA:68348: GTP + ATP = pppA(2'-5')pG + diphosphate
Comment: RHEA:68348 part of RHEA:68344
